Pathway figure: Noncoding RNA-mediated regulation of pyroptotic cell death in cancer
Paper: Noncoding RNA-mediated regulation of pyroptotic cell death in cancer. Man Wang, et al. Front Oncol. 2022;12:1015587. PMC9659888, F1
Candidate Homo sapiens genes, from OCR of the figure and alias matching: GSDMD, NLRP3, IL1B, TNF, RIPK1, FADD, STAT3, GSDMC, GSDME, GSDMB
Candidate Mus musculus genes, from OCR of the figure and alias matching: Gsdmd, Nlrp3, Tnf, Ripk1, Fadd, Stat3, Gsdmc, Gsdme

Caption: The main molecular mechanisms of pyroptosis. In the canonical inflammasome pathway, cellular signals (e.g. DAMPs and PAMPs) can activate the canonical inflammasome and capase-1. Active caspase-1 cleaves GSDMD to unleash its N-terminal domain (GSDMD-N), which perforates the cell membrane by forming oligomeric pores. These events lead to the loss of membrane integrity and cell lysis. In addition, caspase-1 cleaves pro-IL-1β and pro-IL-18 into their mature forms, which are released into the extarcellular milieu through the GSDMD-N pore. In the non-canoncial inflammasome pathway, cytosolic LPS from invading Gram-negative bacteria directly activates inflammatory caspase-4/5/11, thus evoking GSDMD-mediated pyroptosis. The GSDMD-N pore causes the efflux of potassium (K+), eventually inducing the assembly of NLRP3 inflammasome and caspase-1-dependent IL-1β and IL-18 secretion. In addition, acitve caspase-11 induces the opening of the pannexin-1 channel, and thus tiggers the extracellular release of ATP, which activates NLRP3 inflammasome via the P2X7 receptor. In caspase-8-mediated pathway, the pathogenic Yersinia infection results in inhibition of the TAK1 activity, motivating the RIPK1/caspase-8 pathway. Active caspase-8 cleaves GSDMD to produce GSDMD-N, resulting in pyroptotic cell death. Under hypoxia conditions, p-STAT3 physically binds to PD-L1 and favors its nuclear translocation, where PD-L1 enhances GSDMC gene expression. TNF-α-activated caspase-8 specifically shears GSDMC, liberating its N-terminal domain (GSDMC-N) that punches holes in the cell membrane and triggers pyroptosis. In capase-3-mediated pathway, chemotherapeutic agent-activated caspase-3 converts GSDME into GSDME-N, which perforates the cell membrane to initiate pyroptosis. In the granzyme-mediated pathway, CAR T cells prompt caspase-3/GSDME-dependent pyroptosis in target cells by secreting granzyme B. Futhermore, granzyme B directly cuts GSDME to drive pyroptosis. In addition, cytotoxic lymphocyte-derived granzyme A can activate the pyroptosis signaling pathway via specific cleavage of GSDMB. DAMPs, damage-associated molecular patterns; PAMPs, pathogen-associated molecular patterns; IL-1β, interleukin-1β; IL-18, interleukin-18; GSDMD, gasdermin D; GSDMD-N, the N-terminal domain of gasdermin D; LPS, lipopolysaccharide; ATP, adenosine triphosphate; P2X7, purinergic receptor P2X ligand-gated ion channel 7; TNF, tumor necrosis factor; TNFR, tumor necrosis factor receptor; RIPK1, receptor-interacting protein kinase 1; FADD, Fas-associated protein with death domain; TAK1, transforming growth factor-β (TGF-β)-activated kinase 1; PD-L1, programmed death-ligand 1; STAT3, signal transducer and activator of transcription 3; GSDMC, gasdermin C; GSDMC-N, the N-terminal domain of gasdermin C; GSDME, gasdermin E; GSDME-N, the N-terminal domain of gasdermin E; CAR, chimeric antigen receptor; GSDMB, gasdermin B; GSDMB-N, the N-terminal domain of gasdermin B.
